4a-hydroxytetrahydrobiopterin dehydratase
EC 4.2.1.96
Class: Lyases > Carbon-oxygen lyases > Hydro-lyases
Systematic name: 4a-hydroxytetrahydrobiopterin hydro-lyase (6,7-dihydrobiopterin-forming)
Also called: 4alpha-hydroxy-tetrahydropterin dehydratase; 4a-carbinolamine dehydratase; pterin-4alpha-carbinolamine dehydratase; 4a-hydroxytetrahydrobiopterin hydro-lyase

Reaction:
4a-hydroxytetrahydrobiopterin = 6,7-dihydrobiopterin + H2O

Reactions in KEGG:
4a-Hydroxytetrahydrobiopterin <=> Dihydrobiopterin + H2O (R04734)

Substrates:
4a-hydroxytetrahydrobiopterin

Products:
6,7-dihydrobiopterin; H2O

Pathways:
Folate biosynthesis (map00790)
Metabolic pathways (map01100)

Comment:
In concert with EC 1.5.1.34, 6,7-dihydropteridine reductase, the enzyme recycles 4a-hydroxytetrahydrobiopterin back to tetrahydrobiopterin, a cosubstrate for several enzymes, including aromatic amino acid hydroxylases. The enzyme is bifunctional, and also acts as a dimerization cofactor of hepatocyte nuclear factor-1alpha (HNF-1).

Orthologs:
4a-hydroxytetrahydrobiopterin dehydratase (PCBD, phhB, K01724): human PCBD1, PCBD2; budding yeast MCO14; Arabidopsis AT1G29810, AT5G51110

History:
EC 4.2.1.96 created 1999, modified 2020

References:
Citron BA et al. Identity of 4a-carbinolamine dehydratase, a component of the phenylalanine hydroxylation system, and DCoH, a transregulator of homeodomain proteins. Proc Natl Acad Sci U S A 89:11891-4 (1992) PMID:1465414
Hauer CR et al. Phenylalanine hydroxylase-stimulating protein/pterin-4 alpha-carbinolamine dehydratase from rat and human liver. Purification, characterization, and complete amino acid sequence. J Biol Chem 268:4828-31 (1993) PMID:8444860
Thony B et al. Characterization of the human PCBD gene encoding the bifunctional protein pterin-4 alpha-carbinolamine dehydratase/dimerization cofactor for the transcription factor HNF-1 alpha. Biochem Biophys Res Commun 210:966-73 (1995) PMID:7763270
Endrizzi JA et al. Crystal structure of DCoH, a bifunctional, protein-binding transcriptional coactivator. Science 268:556-9 (1995) PMID:7725101
Cronk JD et al. High-resolution structures of the bifunctional enzyme and transcriptional coactivator DCoH and its complex with a product analogue. Protein Sci 5:1963-72 (1996) PMID:8897596
